Automatic matches of the figure's words to Homo sapiens gene names (unchecked): MYC, AFF4, MCM6, MCM5, TRIM11, DROSHA, CCND1, CTNNB1, MTOR, HMBOX1, SPRED2, PTEN, PHLPP2, PRDM2, YY1, MDM2, PERP, METTL14, FOXO3, SOX2, WTAP
Automatic matches of the figure's words to Mus musculus gene names (unchecked): Myc, Aff4, Mcm6, Mcm5, Trim11, Drosha, Ccnd1, Ctnnb1, Mtor, Hmbox1, Pik3ca, Spred2, Pten, Phlpp2, Prdm2, Yy1, Mdm2, Perp, Mettl14, Foxo3, Sox2, Wtap

Caption: m6A methyltransferase regulation of the core pathways in cancer. The key cancer pathways, including the MYC pathway (a), Wnt/β-Catenin pathway (b), PI3K/AKT/mTOR pathway (c), p53 (d), BCL-2 (e), and other key genes (f), are regulated by the m6A methyltransferases METTL3/METTL14/WTAP. The schematic illustration shows the core genes in the related pathway that target different m6A methyltransferases, as well as the modulated upstream and downstream genes in these pathways
Paper: N6-methyladenosine methyltransferases: functions, regulation, and clinical potential. Wei Huang, et al. J Hematol Oncol. 2021;14:117. PMC8313886, F2
Pathway figure: N6-methyladenosine methyltransferases: functions, regulation, and clinical potential
